A human disease entry

## Genes
  (OFD1) OFD1 (OFD1 centriole and centriolar satellite protein)
  (OFD2) NEK1 (NIMA related kinase 1)
  (OFD4) TCTN3 (tectonic family member 3)
  (OFD5) DDX59 (DEAD-box helicase 59)
  (OFD6) CPLANE1 (ciliogenesis and planar polarity effector complex subunit 1)
  (OFD9) TBC1D32 (TBC1 domain family member 32)
  (OFD14) C2CD3 (C2 domain containing 3 centriole elongation regulator)
  (OFD15) JBTS38 (KIAA0753)
  (OFD16) TMEM107 (transmembrane protein 107)
  (OFD17) INTU (inturned planar cell polarity protein)
  (OFD18) IFT57 (intraflagellar transport 57)
  (OFD19) SCNM1 (sodium channel modifier 1)
  (OFD20) RAB34 (RAB34, member RAS oncogene family)
  (OFD21) ZRSR2 (zinc finger CCCH-type, RNA binding motif and serine/arginine rich 2)

The disease described above: Oral-facial-digital syndrome
KEGG disease H00454
Also called: Orofaciodigital syndrome
Category: Congenital malformation

Oral-facial-digital syndrome is a group of heterogeneous disorders characterized by malformations of the face, oral cavity and digits. OFD type I is a male lethal disorder and due to mutations in the OFD1 gene on the X chromosome. OFD type IV is due to mutations in the TCTN3 gene and patients have tibial dysplasia. OFD type V is due to mutations in the DDX59 gene and patients show the core features of cleft palate, lobulated tongue, and polydactyly.

## Classification
  Human diseases in ICD-11 classification > 20 Developmental anomalies > Multiple developmental anomalies or syndromes > LD25  Syndromes with face or limb anomalies as a major feature

## Cross-references
  ICD-11: LD25.00
  MeSH: D009958
  OMIM: 311200 252100 258860 174300 277170 258865 615948 617127 617563 617926 617927 620107 620718 301132

## References
  Macca M and Franco B. The molecular basis of oral-facial-digital syndrome, type 1. Am J Med Genet C Semin Med Genet 151C:318-25 (2009) doi:10.1002/ajmg.c.30224
  Darmency-Stamboul V et al. Detailed clinical, genetic and neuroimaging characterization of OFD VI syndrome. Eur J Med Genet 56:301-8 (2013) doi:10.1016/j.ejmg.2013.03.004
  Ferrante MI et al. Identification of the gene for oral-facial-digital type I syndrome. Am J Hum Genet 68:569-76 (2001) PMID:11179005 [OFD1]
  Monroe GR et al. Compound heterozygous NEK1 variants in two siblings with oral-facial-digital syndrome type II (Mohr syndrome). Eur J Hum Genet 24:1752-1760 (2016) PMID:27530628 [OFD2]
  Thomas S et al. TCTN3 mutations cause Mohr-Majewski syndrome. Am J Hum Genet 91:372-8 (2012) PMID:22883145 [OFD4]
  Shamseldin HE et al. Mutations in DDX59 implicate RNA helicase in the pathogenesis of orofaciodigital syndrome. Am J Hum Genet 93:555-60 (2013) PMID:23972372 [OFD5]
  Lopez E et al. C5orf42 is the major gene responsible for OFD syndrome type VI. Hum Genet 133:367-77 (2014) PMID:24178751 [OFD6]
  Adly N et al. Ciliary genes TBC1D32/C6orf170 and SCLT1 are mutated in patients with OFD type IX. Hum Mutat 35:36-40 (2014) PMID:24285566 [OFD9]
  Thauvin-Robinet C et al. The oral-facial-digital syndrome gene C2CD3 encodes a positive regulator of centriole elongation. Nat Genet 46:905-11 (2014) PMID:24997988 [OFD14]
  Chevrier V et al. OFIP/KIAA0753 forms a complex with OFD1 and FOR20 at pericentriolar satellites and centrosomes and is mutated in one individual with oral-facial-digital syndrome. Hum Mol Genet 25:497-513 (2016) PMID:26643951 [OFD15]
  Lambacher NJ et al. TMEM107 recruits ciliopathy proteins to subdomains of the ciliary transition zone and causes Joubert syndrome. Nat Cell Biol 18:122-31 (2016) PMID:26595381 [OFD16]
  Toriyama M et al. The ciliopathy-associated CPLANE proteins direct basal body recruitment of intraflagellar transport machinery. Nat Genet 48:648-56 (2016) PMID:27158779 [OFD17]
  Thevenon J et al. Autosomal recessive IFT57 hypomorphic mutation cause ciliary transport defect in unclassified oral-facial-digital syndrome with short stature and brachymesophalangia. Clin Genet 90:509-517 (2016) PMID:27060890 [OFD18]
  Iturrate A et al. Mutations in SCNM1 cause orofaciodigital syndrome due to minor intron splicing defects affecting primary cilia. Am J Hum Genet 109:1828-1849 (2022) PMID:36084634 [OFD19]
  Bruel AL et al. Pathogenic RAB34 variants impair primary cilium assembly and cause a novel oral-facial-digital syndrome. Hum Mol Genet 32:2822-2831 (2023) PMID:37384395 [OFD20]
  Hannes L et al. Differential alternative splicing analysis links variation in ZRSR2 to a novel type of oral-facial-digital syndrome. Genet Med 26:101059 (2024) PMID:38158857 [OFD21]
